References for The Sideroflexin (SFXN) Family (formerly the Mitochondrial Tricarboxylate Carrier (MTC) Family) (TC 2.A.54)
============================================================

Acoba, M.G., E.S.S. Alpergin, S. Renuse, L. Fernández-Del-Río, Y.W. Lu, O. Khalimonchuk, C.F. Clarke, A. Pandey, M.J. Wolfgang, and S.M. Claypool. (2021). The mitochondrial carrier SFXN1 is critical for complex III integrity and cellular metabolism. Cell Rep 34: 108869.
Amorim, I.S., L.C. Graham, R.N. Carter, N.M. Morton, F. Hammachi, T. Kunath, G. Pennetta, S.M. Carpanini, J.C. Manson, D.J. Lamont, T.M. Wishart, and T.H. Gillingwater. (2017). Sideroflexin 3 is an α-synuclein-dependent mitochondrial protein that regulates synaptic morphology. J Cell Sci 130: 325-331.
Azzi, A., M. Glerum, R. Koller, W. Mertens and S. Spycher (1993). The mitochondrial tricarboxylate carrier. J. Bioenerg. Biomembr. 25: 515-524.
Ferrada, E. and G. Superti-Furga. (2022). A structure and evolutionary-based classification of solute carriers. iScience 25: 105096.
Gyimesi, G. and M.A. Hediger. (2020). Sequence Features of Mitochondrial Transporter Protein Families. Biomolecules 10:.
Hildick-Smith, G.J., J.D. Cooney, C. Garone, L.S. Kremer, T.B. Haack, J.N. Thon, N. Miyata, D.S. Lieber, S.E. Calvo, H.O. Akman, Y.Y. Yien, N.C. Huston, D.S. Branco, D.I. Shah, M.L. Freedman, C.M. Koehler, J.E. Italiano, Jr, A. Merkenschlager, S. Beblo, T.M. Strom, T. Meitinger, P. Freisinger, M.A. Donati, H. Prokisch, V.K. Mootha, S. DiMauro, and B.H. Paw. (2013). Macrocytic anemia and mitochondriopathy resulting from a defect in sideroflexin 4. Am J Hum Genet 93: 906-914.
Jackson, T.D., D.H. Hock, K.M. Fujihara, C.S. Palmer, A.E. Frazier, Y.C. Low, Y. Kang, C.S. Ang, N.J. Clemons, D.R. Thorburn, D.A. Stroud, and D. Stojanovski. (2021). The TIM22 complex mediates the import of sideroflexins and is required for efficient mitochondrial one-carbon metabolism. Mol. Biol. Cell 32: 475-491.
Katsafadou, A.I., D.W. Nebert, S.A. Krupenko, D.C. Thompson, and V. Vasiliou. (2025). Update of the sideroflexin (SLC56) gene family. Hum Genomics 19: 69.
Kory, N., G.A. Wyant, G. Prakash, J. Uit de Bos, F. Bottanelli, M.E. Pacold, S.H. Chan, C.A. Lewis, T. Wang, H.R. Keys, Y.E. Guo, and D.M. Sabatini. (2018). SFXN1 is a mitochondrial serine transporter required for one-carbon metabolism. Science 362:.
Li, X., D. Han, R. Kin Ting Kam, X. Guo, M. Chen, Y. Yang, H. Zhao, and Y. Chen. (2010). Developmental expression of sideroflexin family genes in Xenopus embryos. Dev Dyn 239: 2742-2747.
Lockhart, P.J., B. Holtom, S. Lincoln, J. Hussey, A. Zimprich, T. Gasser, Z.K. Wszolek, J. Hardy, and M.J. Farrer. (2002). The human sideroflexin 5 (SFXN5) gene: sequence, expression analysis and exclusion as a candidate for PARK3. Gene 285: 229-237.
Mi, D., I. Yanatori, H. Zheng, Y. Kong, T. Hirayama, and S. Toyokuni. (2024). Association of poly()-binding protein-2 with sideroflexin-3 through TOM20 as an iron entry pathway to mitochondria. Free Radic Res 58: 261-275.
Miotto, G., S. Tessaro, G.A. Rotta, and D. Bonatto. (2007). In silico analyses of Fsf1 sequences, a new group of fungal proteins orthologous to the metazoan sideroblastic anemia-related sideroflexin family. Fungal Genet Biol 44: 740-753.
Mon, E.E., F.Y. Wei, R.N.R. Ahmad, T. Yamamoto, T. Moroishi, and K. Tomizawa. (2019). Regulation of mitochondrial iron homeostasis by sideroflexin 2. J. Physiol. Sci 69: 359-373.
Paul, B.T., L. Tesfay, C.R. Winkler, F.M. Torti, and S.V. Torti. (2019). Sideroflexin 4 affects Fe-S cluster biogenesis, iron metabolism, mitochondrial respiration and heme biosynthetic enzymes. Sci Rep 9: 19634.
Rivell, A., R.S. Petralia, Y.X. Wang, M.P. Mattson, and P.J. Yao. (2019). Sideroflexin 3 is a Mitochondrial Protein Enriched in Neuron.s. Neuromolecular Med 21: 314-321.
Schmidt, R.S., J.P. Macêdo, M.E. Steinmann, A.G. Salgado, P. Bütikofer, E. Sigel, D. Rentsch, and P. Mäser. (2018). Transporters of Trypanosoma brucei-phylogeny, physiology, pharmacology. FEBS J. 285: 1012-1023.
Tifoun, N., J.M. De Las Heras, A. Guillaume, S. Bouleau, B. Mignotte, and N. Le Floch. (2021). Insights into the Roles of the Sideroflexins/SLC56 Family in Iron Homeostasis and Iron-Sulfur Biogenesis. Biomedicines 9:.
Tifoun, N., M. Bekhouche, J.M. De Las Heras, A. Guillaume, S. Bouleau, I. Guénal, B. Mignotte, and N. Le Floch. (2022). A High-Throughput Search for SFXN1 Physical Partners Led to the Identification of ATAD3, HSD10 and TIM50. Biology (Basel) 11:.
Zheng, H., C. Ji, X. Zou, M. Wu, Z. Jin, G. Yin, J. Li, C. Feng, H. Cheng, S. Gu, Y. Xie, and Y. Mao. (2003). Molecular cloning and characterization of a novel human putative transmembrane protein homologous to mouse sideroflexin associated with sideroblastic anemia. DNA Seq 14: 369-373.